cypemycin N-terminal methyltransferase
Rhea reaction RHEA:14393

Enzyme classification: EC 2.1.1.301, cypemycin N-terminal methyltransferase
Equation: N-terminal L-alanyl-[cypemycin] + 2 S-adenosyl-L-methionine = N-terminal N,N-dimethyl-L-alanyl-[cypemycin] + 2 S-adenosyl-L-homocysteine + 3 H(+)
Left side:
- N-terminal L-alanyl-[cypemycin]: GENERIC:9849; reactive part N-terminal L-alanine residue (CHEBI:64718)
- 2 x S-adenosyl-L-methionine [S-adenosyl-L-methionine zwitterion]: CHEBI:59789; formula C15H23N6O5S, charge 1; SMILES C[S+](CC[C@H]([NH3+])C(=O)[O-])C[C@H]1O[C@@H](n2cnc3c(N)ncnc32)[C@H](O)[C@@H]1O
Right side:
- N-terminal N,N-dimethyl-L-alanyl-[cypemycin]: GENERIC:9850; reactive part N,N-dimethyl-L-alanyl group (CHEBI:77037)
- 2 x S-adenosyl-L-homocysteine [S-adenosyl-L-homocysteine zwitterion]: CHEBI:57856; formula C14H20N6O5S, charge 0; SMILES Nc1ncnc2c1ncn2[C@@H]1O[C@H](CSCC[C@H]([NH3+])C(=O)[O-])[C@@H](O)[C@H]1O
- 3 x H(+) [hydron]: CHEBI:15378; formula H, charge 1; SMILES [H+]
Reaction SMILES (left to right): *C(=O)[C@H](C)[NH3+].C[S+](CC[C@H]([NH3+])C(=O)[O-])C[C@H]1O[C@@H](N2C=NC3=C2N=CN=C3N)[C@H](O)[C@@H]1O.C[S+](CC[C@H]([NH3+])C(=O)[O-])C[C@H]1O[C@@H](N2C=NC3=C2N=CN=C3N)[C@H](O)[C@@H]1O>>*C(=O)[C@H](C)N(C)C.NC1=NC=NC2=C1N=CN2[C@@H]1O[C@H](CSCC[C@H]([NH3+])C(=O)[O-])[C@@H](O)[C@H]1O.NC1=NC=NC2=C1N=CN2[C@@H]1O[C@H](CSCC[C@H]([NH3+])C(=O)[O-])[C@@H](O)[C@H]1O.[H+].[H+].[H+]
Status: approved, chemically balanced.
Cross-references: MetaCyc RXN-15243

Enzymes curated in Swiss-Prot (1 proteins, 1 organisms):
- Streptomyces sp: cypM, Cypemycin N-terminal methyltransferase (E5KIC0; experimental; PMID:20805503, PMID:22841713)

Literature: PMID:22841713, PMID:20805503
